Relations of Homo sapiens LINC01762 in Comparative Toxicogenomics Database, through Pathway Commons

LINC01762 is affected by Aflatoxin B2 alpha [PMID 30157460]; aflatoxin B1 [PMID 30157460].